A tailoring enzyme of natural product biosynthesis.

Organism: Streptomyces sp. ATCC 700974
Cluster: albomycin delta2, albomycin delta1, albomycin epsilon (MIBiG BGC0002300)

Reaction 1: hydroxylation
  NCCC[C@H](N)C(=O)O => N[C@@H](CCCNO)C(=O)O [intermediate]
  reaction SMARTS: [#7:6]-[#6:5]-[#6:4]-[#6:3]-[#6@H:2](-[#7:1])-[#6:7](-[#8:8])=[O:9]>>[#7:10]-[#6@@H:9](-[#6:8]-[#6:7]-[#6:6]-[#7:5]-[#8:4])-[#6:3](-[#8:2])=[O:1]
  evidence: Knock-out studies; doi:10.1016/j.jbc.2023.104573

References: doi:10.1016/j.jbc.2023.104573

The enzyme is abmB, L-Ornithine N(5)-oxygenase (MITE MITE0000121; uniprot I1ZAY9, genpept AFJ20768.1).